Atp6v1c2 (MGI:MGI:1916025)
Organism: Mus musculus
Type: Gene Ontology causal activity model

Annotated activities:
- Atp6v1c2 has proton-transporting ATPase activity, rotational mechanism [PMID 12527205]